Organism: Acidovorax ebreus (strain TPSY) (Diaphorobacter sp. (strain TPSY))

Sub-pathway: pyruvate from D-glyceraldehyde 3-phosphate
Step 2 of 5: Phosphoglycerate kinase, gene pgk (Dtpsy_3401), UniProt B9MI90, EC 2.7.2.3
  (2R)-3-phosphoglycerate + ATP = (2R)-3-phospho-glyceroyl phosphate + ADP [RHEA:14801]
  Location: Cytoplasm
  Evidence for the pathway: by sequence model
Step 3 of 5: 2,3-bisphosphoglycerate-dependent phosphoglycerate mutase, gene gpmA (Dtpsy_2828), UniProt B9MEZ2, EC 5.4.2.11
  (2R)-2-phosphoglycerate = (2R)-3-phosphoglycerate [RHEA:15901]
  Evidence for the pathway: by sequence model
Step 4 of 5: Enolase, gene eno (Dtpsy_0912), UniProt B9MEQ4, EC 4.2.1.11
  (2R)-2-phosphoglycerate = phosphoenolpyruvate + H2O [RHEA:10164]
  Cofactors: Mg(2+)
  Location: Cytoplasm. Secreted. Cell surface
  Evidence for the pathway: by sequence model

Pathway: glycolysis (carbohydrate degradation) in Acidovorax ebreus (strain TPSY) (Diaphorobacter sp. (strain TPSY)).
